Organism: Gallus gallus
Source: PhosphoSitePlus regulatory sites

Modified sites with a known effect (1):
- Y396 phosphorylation: SVSGAAPySSFMPPE | function: molecular association, regulation; activity, inhibited | process: cell motility, inhibited | other binding: RNA (disrupted) | note: IMP-1 Y396 phosphorylation interferes with its binding to beta-actin mRNA, thereby promoting beta-actin translation.; Y396F enhanced CNC emigration | PMID 16306994; 26317350

Protein: IGF2BP1 (insulin like growth factor 2 mRNA binding protein 1)
Protein type: RNA-binding; Translation
UniProt: O42254
